OptFlux repository model iJK849: Glutathione
Organism: an organism that the file does not name
7 reactions.

- h2o2 + 2 glut → 2 H2O + gssg in the mitochondrion. GSSG_M, no gene assigned.
- cys + glu + ATP C10H12N5O13P3 → ADP C10H12N5O10P2 + Phosphate + Gamma-L-Glutamyl-L-cysteine in the mitochondrion. GCLC, no gene assigned.
- h2o2 + 2 glut → 2 H2O + gssg in the cytosol. GSSG_C, no gene assigned.
- gssg + NADPH → NADP+ + glut in the cytosol. glutathione reductase, no gene assigned.
- glut + H2O ⇌ glu + cysgly in the cytosol. GGT, no gene assigned.
- cysgly + H2O → cys + gly in the cytosol. ANPEP, no gene assigned.
- gly + Gamma-L-Glutamyl-L-cysteine + ATP C10H12N5O13P3 → ADP C10H12N5O10P2 + Phosphate + glut in the cytosol. GSHB, no gene assigned.